High-throughput cluster 315
Organism: Saccharomyces cerevisiae S288C
Source: YHTP2008, clusters from affinity purification and mass spectrometry

Subunits:
- RPS26B
- TSR2